type IV pilus assembly protein PilE
KEGG ortholog K02655
Symbol: pilE

Functional classification
  KEGG Orthology (KO) > Brite Hierarchies > Protein families: signaling and cellular processes > Secretion system
  KEGG Orthology (KO) > Brite Hierarchies > Protein families: signaling and cellular processes > Bacterial motility proteins
  Secretion system > Type II secretion system > Pilin secretion/fimbrial assembly protein
  Bacterial motility proteins > Pilus system > Pilus assembly proteins

Genes in model organisms
  Pseudomonas aeruginosa PAO1: pilE

Cross-references
  COG: COG2165
  TC: 3.A.15.2

References
  Russell MA and Darzins A. The pilE gene product of Pseudomonas aeruginosa, required for pilus biogenesis, shares amino acid sequence identity with the N-termini of type 4 prepilin proteins. Mol Microbiol 13:973-85 (1994) PMID:7854130
